Organism: Mus musculus
Assembly: Heterodimer

Components:
1. Pparg (Peroxisome proliferator-activated receptor gamma, UniProt P37238), 1 copy
2. Ncoa1 (Nuclear receptor coactivator 1, UniProt P70365), 1 copy

Ligands: fatty acid (CHEBI:35366)
Evidence: biological system reconstruction evidence based on orthology evidence used in manual assertion (ECO:0005544)
References: PMID 16373399, PMID 9744270

Complex: PPARgamma-NCOA1 activated nuclear receptor complex
Complex Portal accession: CPX-864
Also called: NR1C3-NCOA1 complex; PPARG-SRC1 complex

Member of the nuclear receptor family of ligand-regulated transcription factor complexes controlling the expression of numerous genes with a role in cellular differentiation, proliferation and apoptosis. PPARgamma binds to fatty acids and their metabolites and serves as a key regulator of adipocyte differentation and glucose homeostasis. The effects of ligands on PPARgamma, Rxr, and other nuclear receptors are mediated through the ligand-binding domain (LBD). Upon ligand binding, the LBD undergoes a conformational change that results in the release of corepressors, the recruitment of coactivators such as Ncoa1, and the activation of transcription.

Properties: Coactivator Ncoa1 contains an LXXLL motif (where X is any amino acid) which forms strong ligand-dependent interactions with certain nuclear receptors.

Gene Ontology: positive regulation of adipose tissue development (GO:1904179); regulation of cellular response to insulin stimulus (GO:1900076); RNA polymerase II transcription factor complex (GO:0090575); mRNA transcription from RNA polymerase II promoter (GO:0042789); transcription factor activity, sequence-specific DNA binding (GO:0003700); positive regulation of transcription from RNA polymerase II promoter (GO:0045944); fatty acid binding (GO:0005504); peroxisome proliferator activated receptor signaling pathway (GO:0035357)